# References for The Microcin J25 (Microsin J25) Family (TC 9.A.52)

Allen, C.D. and A.J. Link. (2016). Self-Assembly of Catenanes from Lasso Peptides. J. Am. Chem. Soc. 138: 14214-14217.
Braffman, N.R., F.J. Piscotta, J. Hauver, E.A. Campbell, A.J. Link, and S.A. Darst. (2019). Structural mechanism of transcription inhibition by lasso peptides microcin J25 and capistruin. Proc. Natl. Acad. Sci. USA 116: 1273-1278.
Carson, D.V., M. Patiño, H.E. Elashal, A.J. Cartagena, Y. Zhang, M.E. Whitley, L. So, A.K. Kayser-Browne, A.M. Earl, R.P. Bhattacharyya, and A.J. Link. (2023). Cloacaenodin, an Antimicrobial Lasso Peptide with Activity against. ACS Infect Dis 9: 111-121.
Mukhopadhyay, J., E. Sineva, J. Knight, R.M. Levy, and R.H. Ebright. (2004). Antibacterial peptide microcin J25 inhibits transcription by binding within and obstructing the RNA polymerase secondary channel. Mol. Cell 14: 739-751.
Rintoul, M.R., B.F. de Arcuri, R.A. Salomón, R.N. Farías, and R.D. Morero. (2001). The antibacterial action of microcin J25: evidence for disruption of cytoplasmic membrane energization in Salmonella newport. FEMS Microbiol. Lett. 204: 265-270.
Socias, S.B., K. Severinov, and R.A. Salomon. (2009). The Ile13 residue of microcin J25 is essential for recognition by the receptor FhuA, but not by the inner membrane transporter SbmA. FEMS Microbiol. Lett. 301: 124-129.